N-Acyl-L-amino acid (cpd12199) in ModelSEED biochemistry

formula C3H2NO3R2, charge -1, mass 102.0; SMILES *C(=O)N[C@@H](*)C(=O)[O-]

Synonyms: N-Acylated-Aromatic-Amino-Acids; N-acyl-aromatic L-alpha-amino-acid(1-); an N-acyl-aliphatic-L-amino acid; an N-acyl-aromatic-L-amino acid; an N-acylated aliphatic-L-amino acid; an N-acylated aromatic-L-amino acid; an N-acylated-L-amino acid; an N-acyl-aromatic L-alpha-amino acid

KEGG C02850; MetaCyc N-ACYL-L-AMINO-ACID, N-Acylated-Aliphatic-Amino-Acids, N-Acylated-Aromatic-Amino-Acids; ChEBI 138093

Consumed in:
- H2O + H+ + N-Acyl-L-amino acid <=> Carboxylic acid + L-Amino acid (rxn05953, EC 3.5.1.14)
- H2O + H+ + N-Acyl-L-amino acid <=> L-Amino acid + Carboxylates (rxn40867, EC 3.5.1.14)
- H2O + H+ + N-Acyl-L-amino acid <=> Carboxylates + Aromatic-L-Amino-Acids (rxn42959)
- H2O + H+ + N-Acyl-L-amino acid <=> L-Amino acid + a carboxylate (rxn53651)